*Aminosugars metabolism in Trypanosoma cruzi Dm28c
Subsystem of iIS312_Amastigote, a genome-scale metabolic model of Trypanosoma cruzi Dm28c. It holds 5 reactions and 5 genes.

1. Glutamine-fructose-6-phosphate transaminase, EC 2.6.1.16
   D-Fructose 6-phosphate + L-Glutamine => D-Glucosamine 6-phosphate + L-Glutamate  (cytosol)
   Genes: TCDM_01902 Closed in the default model.

2. N acetylglucosamine 6 phosphate synthase, EC 2.3.1.4
   Acetyl-CoA + D-Glucosamine 6-phosphate => N-Acetyl-D-glucosamine 6-phosphate + Coenzyme A + H+  (cytosol)
   Genes: TCDM_14202

3. Phosphoacetylglucosamine mutase, EC 5.4.2.3
   N-Acetyl-D-glucosamine 6-phosphate <=> N-Acetyl-D-glucosamine 1-phosphate  (cytosol)
   Genes: TCDM_01746

4. UDP-N-acetylglucosamine diphosphorylase, EC 2.7.7.23
   N-Acetyl-D-glucosamine 1-phosphate + H+ + UTP => Diphosphate + UDP-N-acetyl-D-glucosamine  (cytosol)
   Genes: TCDM_01555 Closed in the default model.

5. Glucosamine-6-phosphate deaminase; glycosomal
   D-Glucosamine 6-phosphate + H2O <=> D-Fructose 6-phosphate + Ammonium  (peroxisome/glyoxysome)
   Genes: TCDM_02681

Genes: TCDM_01555, TCDM_01746, TCDM_01902, TCDM_02681, TCDM_14202